# Dhcr7, 7-dehydrocholesterol reductase (Rattus norvegicus)

Lipid-related gene in the LIPID MAPS Proteome Database (LMP012692). Gene ID 64191. UniProt Q9Z2Z8.

Alternate names: 7-dehydrocholesterol reductase; 7-DHC reductase; sterol Delta(7)-reductase;
Map Location: 1q41
EC Number: 1.3.1.21
Summary: catalyzes the reduction of 7-dehydrocholesterol and involved in cholesterol biosynthesis [RGD, Feb 2006]
Catalytic Activity: Cholesterol + NADP(+) = cholesta-5,7-dien-3- beta-ol + NADPH.
Function: Production of cholesterol by reduction of C7-C8 double bond of 7-dehydrocholesterol (7-DHC).
Pathway: Steroid biosynthesis; cholesterol biosynthesis.
Similarity: Belongs to the ERG4/ERG24 family
Subcellular Location: Endoplasmic reticulum membrane; Multi-pass membrane protein.
KEGG pathways: Cholesterol biosynthesis, squalene 2,3-epoxide => cholesterol; Metabolic pathways; Steroid biosynthesis
Reactome pathways: Activation of gene expression by SREBF (SREBP); Cholesterol biosynthesis; Metabolism; Metabolism of lipids and lipoproteins; Regulation of cholesterol biosynthesis by SREBP (SREBF)
GO function: 7-dehydrocholesterol reductase activity (IMP)
GO process: blood vessel development (IEA); cell differentiation (IEA); cholesterol biosynthetic process (IDA); lung development (IEA); multicellular organism growth (IEA); post-embryonic development (IEA); regulation of cell proliferation (IEA); regulation of cholesterol biosynthetic process (IDA)
GO component: endoplasmic reticulum (IEA); integral component of membrane (IEA); intracellular membrane-bounded organelle (IDA); nuclear outer membrane (IEA)
Domains: Ergosterol biosynthesis ERG4/ERG24; Sterol reductase, conserved site